Pathway: ubiquinone biosynthesis
Organism: Aliivibrio salmonicida (strain LFI1238) (Vibrio salmonicida (strain LFI1238))

Class: Cofactor biosynthesis

Member: 4-hydroxybenzoate octaprenyltransferase, gene ubiA (VSAL_I2895), UniProt B6ENU2, EC 2.5.1.39
  all-trans-octaprenyl diphosphate + 4-hydroxybenzoate = 4-hydroxy-3-(all-trans-octaprenyl)benzoate + diphosphate [RHEA:27782]
  Cofactors: Mg(2+)
  Location: Cell inner membrane; Multi-pass membrane protein
  Evidence for the pathway: by sequence model
Regulator: Probable protein kinase UbiB, gene ubiB (VSAL_I2998), UniProt B6EHA6, EC 2.7.-.-
  Location: Cell inner membrane; Single-pass membrane protein
  Function: Is probably a protein kinase regulator of UbiI activity which is involved in aerobic coenzyme Q (ubiquinone) biosynthesis.
